Subunit: HDAC1
Organism: Homo sapiens

Complexes listed under this subunit:
RBL1, HDAC1 [PDB; PDB:7sme]
NCOR1, HDAC1, SIN3A [KEGG-MEDICUS]
HDAC1, SIN3A, RCOR1 [KEGG-MEDICUS]
MTA1, HDAC1 [PDB; PDB:5icn, PDB:4bkx]
SMAD7/HDAC1/E2F-1: SMAD7, E2F1, HDAC1 [SIGNOR]
MTA1 x2, HDAC1 x2, MBD2 [PDB; PDB:7ao8, PDB:7ao9]
RBBP4 x2, MTA1 x2, HDAC1 x2, MBD2 [PDB; PDB:7aoa]
Sin3B_complex: SIN3B, HDAC1, PHF12, MORF4L1 [SIGNOR]
HDAC1, KBTBD4 x2, RCOR1 [PDB; PDB:8vpq, PDB:8voj, PDB:8vrt]
Rb-HDAC1 complex: RB1, HDAC1 [CORUM, Compleat; PMID 9491888]
CoREST-HDAC complex: KDM1A, ZNF217, HDAC1, HDAC2, RCOR1 [SIGNOR]
BAHD1: CBX3, TRIM28, HDAC1, BAHD1, HDAC2 [Compleat; PMID 21252314]
AJUBA-GFI1-HDAC1 complex: HDAC1, AJUBA, GFI1 [CORUM; PMID 18805794]
MiDAC complex: HDAC1, MIDEAS, HDAC2, DNTTIP1 [CORUM; PMID 21258344]
p33ING1b-HDAC1 complex: HDAC1, ING1 [CORUM, Compleat; PMID 12015309]
N-CoR-2: NCOR1, SAP30, HDAC1, HDAC2, SIN3A [Compleat; PMID 11013263]
CBF1-HDAC1-SMRT complex: RBPJ, HDAC1, NCOR2 [CORUM, Compleat; PMID 9694793]
MTA1-HDAC: MBD3, RBBP4, MTA1, HDAC1, RBBP7, HDAC2 [Compleat; PMID 12920132]
PU.1-SIN3A-HDAC complex: SPI1, HDAC1, SIN3A [CORUM, Compleat; PMID 11593411]
NCOR-SIN3-HDAC1 complex: HDAC1, SIN3A, NCOR2 [CORUM, Compleat; PMID 9150137]
PID complex: MTA2, MBD3, RBBP4, HDAC1, CHD4 [CORUM, Compleat; PMID 11099047]
RB1-HDAC1-BRG1 complex: RB1, SMARCA4, HDAC1 [CORUM, Compleat; PMID 10778858]
BRCA1-HDAC1-HDAC2 complex: BRCA1, HDAC1, HDAC2 [CORUM, Compleat; PMID 10220405]
mSin3A-HDAC1-HDAC2 complex: HDAC1, HDAC2, SIN3A [CORUM, Compleat; PMID 9150134]
APBB1-TSHZ3-HDAC1 complex: APBB1, HDAC1, TSHZ3 [CORUM, Compleat; PMID 19343227]
DNMT1-HDAC1-DMAP1 complex: DNMT1, HDAC1, HDAC2, DMAP1 [Compleat; PMID 10888872]
XFIM complex: KDM1A, GTF2I, HDAC1, ZMYM3, HDAC2 [CORUM, Compleat; PMID 12493763]
mSin3A complex: RBBP4, HDAC1, RBBP7, HDAC2, SIN3A [CORUM, Compleat; PMID 9150133]
E2f5-Rbl2-Hdac1 complex: RBL1, RBL2, HDAC1, E2F5, HDAC2 [Compleat; PMID 11319226]
HDAC1-PP1: PPP4C, PPP1CA, HDAC1, PPP2R5A, HDAC2, PPP1R10 [Compleat; PMID 12567184]
MTA1-HDAC core complex: RBBP4, MTA1, HDAC1, RBBP7, HDAC2 [Compleat; PMID 12920132]
Sin3-Hdac1-Sds3 complex: SIN3B, HDAC1, HDAC2, SIN3A, SUDS3 [Compleat; PMID 11909966]
TIP5-DNMT-HDAC1 complex: DNMT1, HDAC1, DNMT3B, BAZ2A [CORUM, Compleat; PMID 16085498]
Mi-2/NuRD-MTA3 complex: MTA2, MBD3, BCL6, HDAC1, MTA3 [CORUM, Compleat; PMID 15454082]
DNMT1-RB1-HDAC1-E2F1 complex: RB1, DNMT1, E2F1, HDAC1 [CORUM, Compleat; PMID 10888886]
NuRD.1: RBBP4, MTA1, HDAC1, CHD4, RBBP7, HDAC2, MTA3 [Compleat; PMID 15454082, 9885572]
MTA2 complex: MTA2, MBD3, RBBP4, HDAC1, CHD4, RBBP7, HDAC2, SIN3A [CORUM; PMID 12920132]
SKI-NCOR1-SIN3A-HDAC1 complex: NCOR1, SKI, HDAC1, SIN3A [CORUM, Compleat; PMID 10049357]
DNTTIP1-ZNF541-HDAC1-HDAC2 complex: HDAC1, HDAC2, ZNF541, DNTTIP1 [CORUM; PMID 21573134]
HERP1/HEY2-NCOR-SIN3A complex: HDAC1, SIN3A, HEY2, NCOR2 [CORUM, Compleat; PMID 11486045]
SMAD3-cSKI-SIN3A-HDAC1 complex: SKI, SMAD3, HDAC1, SIN3A [CORUM, Compleat; PMID 10575014]
Mi2/NuRD-BCL6-MTA3 complex: MBD3, BCL6, HDAC1, CHD4, MTA3 [CORUM, Compleat; PMID 15454082]
Sin3-CII: SAP30, ARID4A, RBBP4, HDAC1, RBBP7, HDAC2, SIN3A, ING1 [Compleat; PMID 11784859]
SMAR1-HDAC1-SIN3A-SIN3B repressor complex: SIN3B, HDAC1, BANP, SIN3A [CORUM; PMID 16166625]
NuRD.1 complex: MBD3, RBBP4, MTA1, HDAC1, CHD4, RBBP7, HDAC2, MTA3 [Compleat; PMID 9885572]
MECP2/SIN3A/HDAC complex: MECP2, HDAC1, HDAC2, SIN3A [CORUM, Compleat, SIGNOR; PMID 9620804]
Tip5-Dnmt-Hdac1 complex: DNMT1, HDAC1, HDAC2, DNMT3B, BAZ2B, BAZ2A [Compleat; PMID 16085498]
Ikaros-NuRD complex: IKZF1, HDAC1, CHD4, CHD5, HDAC2, IKZF2, IKZF3 [Compleat; PMID 10204490]
WDR5, RING1, CBX3, HDAC1, TFDP1, YAF2, RYBP, HDAC2, EHMT2, RNF2, PCGF6, EHMT1 [KEGG-MEDICUS]
Mi2/NuRD complex: MTA2, MBD3, RBBP4, HDAC1, CHD4, RBBP7, HDAC2 [CORUM, Compleat; PMID 9790534]
NCOR2 complex: HDAC3, NCOR1, SAP30, HDAC1, HDAC2, SIN3A, NCOR2 [CORUM, Compleat; PMID 11013263]
BHC complex: KDM1A, HDAC1, HDAC2, PHF21A, HMG20B, RCOR1 [CORUM, Compleat, SIGNOR; PMID 12032298]
PU.1-Sin3A-Hdac-MeCP2 complex: SIN3B, SPI1, MECP2, HDAC1, HDAC2, SIN3A [Compleat; PMID 14647463]
HDAC1: KDM1A, MBD3, ACTB, RBBP4, MTA1, HDAC1, CHD4, RBBP7, MBD2, RCOR1 [Compleat; PMID 11102443]
DNMT3B complex: SMARCA5, KIF4A, SMC2, HDAC1, SIN3A, SMC4, DNMT3B [CORUM, Compleat; PMID 15148359]
MeCP1 complex: MTA2, MBD3, RBBP4, HDAC1, CHD4, RBBP7, HDAC2, MBD2 [CORUM, Compleat; PMID 10444591]
MTA2 complex: SIN3B, MTA2, MBD3, RBBP4, HDAC1, CHD4, RBBP7, HDAC2, SIN3A [Compleat; PMID 12920132]
mSin3A: RBBP4, HDAC1, RBBP7, ARID4B, HDAC2, SIN3A, SAP130, SUDS3 [Compleat; PMID 12724404, 9150133]
Hdac1-Mecp2-Rcor1-Sin3a complex: SIN3B, MECP2, HDAC1, HDAC2, SIN3A, RCOR1 [Compleat; PMID 15907476]
NCOR-SIN3-HDAC-HESX1 complex: SIN3B, HDAC1, HDAC2, SIN3A, HESX1, NCOR2 [CORUM, Compleat; PMID 11731482]
NuRD.2: MTA2, MBD3, RBBP4, HDAC1, CHD4, RBBP7, HDAC2, MTA3 [Compleat; PMID 9790534, 15454082, 10444591]
CoREST-HDAC complex: KDM1A, ZNF217, HDAC1, HDAC2, PHF21A, HMG20B, RCOR1 [CORUM, Compleat; PMID 11171972]
Sin3: SAP18, SAP30, RBBP4, HDAC1, RBBP7, SAP25, HDAC2, SIN3A [Compleat; PMID 16449650, 9150135, 9651585]
Mi-2/NuRD: MTA2, MBD3, RBBP4, CHD3, MTA1, HDAC1, CHD4, RBBP7, GATAD2A, GATAD2B, HDAC2, MTA3, MBD2 [SPIKE]
SIRT1-LSD1: KDM1A, CTBP1, HDAC1, ZNF516, RREB1, HDAC2, SIRT1, EHMT2, EHMT1, RCOR1 [Compleat; PMID 21596603]
Nkx3.2-SMAD1-SMAD4-HDAC1 complex: SMAD9, NKX3-2, SMAD4, HDAC1, SMAD1, HDAC2, SMAD5 [Compleat; PMID 14612411]
NK-3-Groucho-HIPK2-SIN3A-RbpA48-HDAC1 complex: TLE1, RBBP4, HDAC1, SIN3A, NKX3-1, HIPK2 [CORUM; PMID 10559189]
SIN3A complex: SAP18, SAP30, RBP1, RBBP4, HDAC1, RBBP7, ARID4B, HDAC2, SIN3A, ING2, SUDS3, BRMS1, ING1 [SPIKE]
SIN3 complex: SAP18, SAP30, RBBP4, HDAC1, RBBP7, HDAC2, SIN3A [CORUM, Compleat; PMID 11784859, 9150135, 9651585]
CtBP core complex: KDM1A, ZEB1, CTBP2, CTBP1, HDAC1, HDAC2, EHMT2, EHMT1, RCOR1 [CORUM, Compleat; PMID 12700765]
BRMS1-SIN3-HDAC complex: SIN3B, SAP30, RBBP4, HDAC1, RBBP7, HDAC2, SIN3A, BRMS1 [CORUM, Compleat; PMID 14581478]
SMAR1-HDAC1-SIN3A-SIN3B-p107-p130 repressor complex: SIN3B, RBL1, RBL2, HDAC1, BANP, SIN3A [CORUM; PMID 16166625]
BRAF53-BRCA2 complex: KDM1A, BRCA2, HDAC1, HDAC2, PHF21A, HMG20B, RCOR1 [CORUM, Compleat; PMID 11207365, 12032298]
SIN3-ING1b complex I: SAP18, SAP30, RBBP4, HDAC1, RBBP7, ARID4B, HDAC2, SIN3A, ING1 [CORUM, Compleat; PMID 11784859]
SWI/SNF-related chromatin-remodeling complex: SMARCA2, MECP2, HDAC1, SMARCE1, SIN3A [CORUM, Compleat; PMID 15696166]
HDAC1-associated core complex cII: MTA2, MBD3, RBBP4, CHD3, HDAC1, RBBP7, GATAD2A, MBD2, RCOR1 [CORUM; PMID 11102443]
RBL2 complex (E2F4, E2F5, HDAC1, SUV39H1, P300, RBL2): SUV39H1, RBL2, EP300, HDAC1, E2F5, E2F4 [CORUM; PMID 12789259]
Tis7-Sin3-Hdac1-Ncor1-Sap30 complex: IFRD1, SIN3B, NCOR1, SAP30, IFRD2, HDAC1, HDAC2, SIN3A [Compleat; PMID 12198164]
RBL2 complex (DNMT1, E2F4, E2F5, HDAC1, SUV39H1, RBL2): SUV39H1, DNMT1, RBL2, HDAC1, E2F5, E2F4 [CORUM; PMID 12789259]
SIN3-SAP25 complex: SAP18, SAP30, RBBP4, HDAC1, RBBP7, Sap25, ARID4B, HDAC2, SIN3A, SAP130, SUDS3 [CORUM; PMID 16449650]
BHC110 complex: KDM1A, ZNF217, HDAC1, GSE1, ZNF516, HDAC2, PHF21A, HMG20B, ZMYM2, RCOR1 [CORUM, Compleat; PMID 16079794]
ING2-TAP: ARID4A, RBBP4, HDAC1, RBBP7, ARID4B, BRMS1L, HDAC2, SIN3A, SAP130, ING2, SUDS3, BRMS1 [Compleat; PMID 16387653]
SMAD2-SMAD4-FAST1-TGIF-HDAC1 complex, TGF(beta) induced: FOXH1, SMAD4, HDAC1, TGIF1, SMAD2 [CORUM, Compleat; PMID 10199400]
MIER2 histone deacetylase complex, HDAC1 variant: HDAC1, MIER2 [ComplexPortal; PMID 28046085, 14755292, 37099381, 12482978]
MIER1 histone deacetylase complex, HDAC1 variant: HDAC1, MIER1 [ComplexPortal; PMID 28046085, 14755292, 37099381, 12482978]
HDAC1-associated protein complex: KDM1A, MTA2, MBD3, RBBP4, CHD3, HDAC1, RBBP7, MBD2, RCOR1 [CORUM, Compleat; PMID 11102443]
ING2 complex: SAP30, ARID4A, RBBP4, HDAC1, RBBP7, BRMS1L, HDAC2, SIN3A, SAP130, ING2, SUDS3, BRMS1 [Compleat; PMID 16387653]
Rpd3S complex: HDAC3, SIN3B, RBBP4, HDAC1, MORF4L2, RBBP7, MSL3, HDAC2, DCAF5, PHF12, SIN3A, MORF4L1 [Compleat; PMID 16286007]
MeCP1 complex: MTA2, MBD3, RBBP4, HDAC1, CHD4, RBBP7, GATAD2B, HDAC2, MBD2 [CORUM, Compleat; PMID 10471499, 11756549, 11297506]
pRb2/p130-multimolecular complex (RB2, E2F4, HDAC1, SUV39H1, P300): SUV39H1, RBL2, EP300, HDAC1, E2F4 [Compleat; PMID 12789259]
HDAC1-associated core complex cII: MTA2, MBD3, RBBP4, CHD3, HDAC1, RBBP7, GATAD2A, GATAD2B, MBD2, RCOR1 [Compleat; PMID 11102443]
pRb2/p130-multimolecular complex (DNMT1, E2F5, SuV39H1, HDAC1, RBL2): SUV39H1, DNMT1, RBL2, HDAC1, E2F5 [Compleat; PMID 12789259]
pRb2/p130-multimolecular complex (DNMT1, E2F4, SuV39H1, HDAC1, RBL2): SUV39H1, DNMT1, RBL2, HDAC1, E2F4 [Compleat; PMID 12789259]
SIN3-SAP25 complex: SAP18, SAP30, RBBP4, HDAC1, RBBP7, ARID4B, SAP25, HDAC2, SIN3A, SAP130, SUDS3 [CORUM, Compleat; PMID 16449650]
SIN3-HDAC-SAP30-ARID4 complex: SAP30, RBBP4, HDAC1, RBBP7, ARID4B, HDAC2, SIN3A [CORUM, Compleat; PMID 12724404, 11283269, 9702189]
anti-BHC110 complex: KDM1A, ZNF217, GTF2I, HDAC1, ZMYM3, GSE1, HDAC2, PHF21A, HMG20B, ZMYM2, RCOR1 [CORUM, Compleat; PMID 12493763]
ING2 complex: A0A024R3R1, SAP30, ARID4A, RBBP4, HDAC1, RBBP7, BRMS1L, HDAC2, SIN3A, SAP130, ING2, SUDS3, BRMS1 [CORUM; PMID 16387653]
pRb2/p130-multimolecular complex (RB2, E2F5, HDAC1, SUV39H1, P300): SUV39H1, RBL2, EP300, HDAC1, E2F5 [CORUM, Compleat; PMID 12789259]
SAP complex (Sin3-associated protein complex): SAP30, RBBP4, HDAC1, RBBP7, ARID4B, HDAC2, SIN3A, SAP130 [CORUM, Compleat; PMID 9885572]
SWI/SNF-related complex: SIN3B, SMARCA2, SMARCA4, MECP2, SMARCB1, HDAC1, SMARCC2, HDAC2, SMARCC1, SMARCE1, SIN3A [Compleat; PMID 15696166]
CtBP: CBX4, ZEB2, KDM1A, ZNF217, ZEB1, CTBP2, CTBP1, HDAC1, RREB1, HDAC2, LCOR, EHMT2, EHMT1, RCOR3, RCOR1, CDYL [Compleat; PMID 12700765]
NRD complex (Nucleosome remodeling and deacetylation complex): KDM1A, RBBP4, CHD3, MTA1, HDAC1, CHD4, HDAC2 [CORUM, Compleat; PMID 9804427]
BHC110: KDM1A, ZNF217, CTBP1, HDAC1, ZMYM3, GSE1, ZNF516, HDAC2, PHF21A, HMG20B, ZMYM2, GTF2IRD1, RCOR1 [Compleat; PMID 12493763, 16914725]
emerin C32: SAP18, HDAC3, TBL1X, EMD, SMARCB1, TRIM28, HDAC1, CHD4, SMARCC2, SMARCC1, TBL1XR1, DPY30, MED4, RCOR1 [Compleat; PMID 17620012]
Nkx3.2-SMAD1-SMAD4-HDAC-Sin3A complex: SMAD9, SIN3B, NKX3-2, RBBP4, SMAD4, HDAC1, SMAD1, RBBP7, HDAC2, SIN3A, SMAD5 [Compleat; PMID 14612411]
Rpd3L complex: HDAC3, SIN3B, RBBP4, HDAC1, RBBP7, BRMS1L, KMT2E, HDAC2, DCAF5, SIN3A, ING2, BRMS1, ING3, ING1, ING4 [Compleat; PMID 16286007]
Sin3-CI: SAP30, ACTL6A, ARID4A, SMARCA4, RBBP4, SMARCB1, HDAC1, RBBP7, SMARCC2, HDAC2, SMARCC1, SMARCD1, SIN3A, ING1 [Compleat; PMID 11784859]
SAP complex (Sin3-associated protein complex): SAP30, RBBP4, HDAC1, RBBP7, ARID4B, HDAC2, SIN3A, SAP130, SUDS3 [CORUM, Compleat; PMID 12724404]
Gata1-Fog1-MeCP1 complex: MTA2, MBD3, GATA1, RBBP4, MTA1, HDAC1, CHD4, RBBP7, ZFPM1, CHD5, GATAD2B, HDAC2, MTA3, MBD2 [Compleat; PMID 15920471]
NK-3-Groucho-HIPK2-SIN3A-RbpA48-HDAC1 complex: NKX3-2, TLE1, TLE2, TLE3, TLE4, RBBP4, HDAC1, SIN3A, NKX3-1, HIPK2, TLE6 [Compleat; PMID 10559189]
CoREST transcriptional corepressor complex, RCOR3-HDAC1 variant: KDM1A, HDAC1, RCOR3 [ComplexPortal; PMID 16140033, 16885027, 14755292, 32101746]
CoREST transcriptional corepressor complex, RCOR2-HDAC1 variant: KDM1A, HDAC1, RCOR2 [ComplexPortal; PMID 16140033, 16885027, 14755292, 32101746]
HT_DM_Cluster99: MBD3L2B, MBD3L4, MBD3L3, MBD3L5, MTA2, MBD3, MTA1, HDAC1, RCOR2, MBD3L1, HDAC2, MTA3, RCOR3, MBD2, RCOR1 [Compleat; PMID 22036573]
SWI/SNF chromatin-remodeling complex (Mecp2, Smarc): SIN3B, SMARCA2, SMARCA4, MECP2, SMARCB1, HDAC1, HDAC2, SMARCE1, SIN3A [Compleat; PMID 15696166]
HDAC2: KDM1A, MTA2, RBBP4, CHD3, MTA1, HDAC1, ZMYM3, GSE1, CHD4, RBBP7, HDAC2, PHF21A, SIN3A, HMG20B, ZMYM2, GTF2IRD1, RCOR1 [Compleat; PMID 12493763]
Sin3 complex: NCOR1, CSNK2A1, RBBP4, HDAC1, HDAC2, SIN3A, ING2, SUDS3, HEY2, MORF4L1 [Compleat; PMID 11909966, 11486045, 14966270, 16387653, 17827154]
SNF2h/cohesin: RAD21, SMARCA5, MTA2, MBD3, RBBP4, CHD3, MTA1, HDAC1, SMC1A, CHD4, RBBP7, STAG2, STAG1, HDAC2, BAZ1A, MBD2, SMC3 [Compleat; PMID 12198550]
Anti-HDAC2 complex: KDM1A, MTA2, GTF2I, RBBP4, CHD3, MTA1, HDAC1, ZMYM3, GSE1, CHD4, RBBP7, HDAC2, PHF21A, SIN3A, HMG20B, ZMYM2, RCOR1 [CORUM; PMID 12493763]
Ikaros complex: SMARCA2, SMARCA4, RBBP4, IKZF1, HDAC1, CHD4, SMARCD3, SMARCC2, CHD5, HDAC2, SMARCC1, SMARCD2, SMARCD1, IKZF2, IKZF3 [Compleat; PMID 10204490]
ELL.com: UTY, KDM6A, KDM1A, CCNT1, CCNT2, RB1, CDK9, AFF1, ELL, WDR5, RBBP4, HDAC1, RBBP7, HDAC2, EAF2, EAF1, USP28, AFF4, GTF2IRD1 [Compleat; PMID 21896721]
Sin3-Rpd3: HDAC3, SIN3B, HDAC1, BRMS1L, HDAC2, SIN3A, ING2, BRMS1, ING3, ING1, ING4 [Compleat; PMID 16275642, 11024051, 11306585, 8962081, 10388812, 9234741]
MiDAC histone deacetylase complex, HDAC1 variant: HDAC1 x2, MIDEAS x2, DNTTIP1 x2 [ComplexPortal, PDB; PMID 14755292, 25653165, 32591534; PDB:6z2k, PDB:6z2j]
HDAC1-associated core complex cI: KDM1A, HDAC1, RCOR1 [CORUM, Compleat, ComplexPortal, SPIKE; PMID 32101746, 16140033, 14755292, 16885027, 11102443; PDB:2iw5]
HT_SC_Cluster18: HDAC3, SIN3B, RBBP4, HDAC1, MORF4L2, RBBP7, BRMS1L, KMT2E, MSL3, HDAC2, DCAF5, PHF12, SIN3A, ING2, BRMS1, ING3, MORF4L1, ING1, ING4 [Compleat]
CtBP complex: CBX4, ZEB2, KDM1A, ZNF217, ZEB1, CTBP2, CTBP1, HDAC1, ZNF516, RREB1, HDAC2, LCOR, EHMT2, EHMT1, RCOR3, RCOR1, CDYL [CORUM, Compleat; PMID 12700765]
SNF2h-cohesin-NuRD complex: RAD21, SMARCA5, MTA2, MBD3, RBBP4, CHD3, MTA1, HDAC1, SMC1A, RBBP7, STAG2, STAG1, HDAC2, BAZ1A, MBD2, SMC3 [CORUM, Compleat; PMID 12198550]
Anti-HDAC2 complex: KDM1A, SIN3B, MTA2, GTF2I, RBBP4, CHD3, MTA1, HDAC1, ZMYM3, GSE1, CHD4, RBBP7, HDAC2, PHF21A, SIN3A, HMG20B, ZMYM2, RCOR1 [Compleat; PMID 12493763]
NuRD complex: MTA2, MBD3, CSNK2A1, RBBP4, CHD3, MTA1, HDAC1, CHD4, RBBP7, GATAD2A, APPL2, HDAC2, SALL1, APPL1, SALL2 [Compleat; PMID 12183469, 19644445, 15016378, 17827154]
BRM-SIN3A complex: ARID1A, PRMT5, ACTL6A, SMARCA2, RBBP4, SMARCB1, HDAC1, SMARCD3, SMARCC2, HDAC2, SMARCC1, SMARCD2, SMARCE1, SMARCD1, SIN3A [CORUM, Compleat; PMID 11238380]
SIN3-ING1b complex II: SAP18, ARID1A, SAP30, ACTL6A, SMARCA4, RBBP4, SMARCB1, HDAC1, RBBP7, ARID4B, SMARCC2, HDAC2, SMARCC1, SMARCD1, SIN3A, ING1 [CORUM, Compleat; PMID 11784859]
AF9.com: TAF4, CCNT1, CCNT2, EEF2, TBP, TAF1, MLLT3, TAF6, AFF1, MLLT10, DCAF7, RING1, HDAC1, RBM39, TAF5, TAF7, TAF3, BCOR, TAF8, DOT1L, HDAC2, USP7, RNF2, CBX8, AFF4 [Compleat; PMID 21896721]
PYR complex: POTEF, ACTL6B, ACTL6A, HMGB1, POTEI, POTEJ, HMGB2, ACTB, ACTG1, SMARCB1, IKZF1, HDAC1, CHD4, RBBP7, SMARCC2, CHD5, HDAC2, SMARCC1, SMARCD2, SMARCE1, SMARCD1 [Compleat; PMID 11003653]
SIN3A histone deacetylase complex: SAP30, ARID4A, RBBP4, HDAC1, RBBP7, ARID4B, BRMS1L, HDAC2, SIN3A, SAP130, ING2, SUDS3, SAP30L, BRMS1, ING1 [ComplexPortal; PMID 11238380, 20142042, 33800128, 14755292, 14559996, 24189169]
SIN3B histone deacetylase complex: SIN3B, SAP30, ARID4A, RBBP4, HDAC1, RBBP7, ARID4B, BRMS1L, HDAC2, SAP130, ING2, SUDS3, SAP30L, BRMS1, ING1 [ComplexPortal; PMID 11238380, 20142042, 33800128, 14755292, 14559996, 24189169]
LARC complex (LCR-associated remodeling complex): ARID1A, MTA2, MBD3, ACTL6A, HNRNPC, SMARCA4, ACTB, RBBP4, SMARCB1, HDAC1, CHD4, SMARCC2, GATAD2B, HDAC2, DPF2, SMARCC1, SMARCD2, SMARCE1, MBD2 [CORUM, Compleat; PMID 16217013]
ALL-1: SAP18, SMARCA5, KDM1A, SAP30, MTA2, MBD3, TBP, TAF1, TAF6, SMARCA2, WDR5, RAN, KMT2A, RBBP4, SMARCB1, HDAC1, CHD4, EFTUD2, RBBP5, TAF12, RBBP7, TAF9, SMARCC2, HDAC2, SYMPK, SMARCC1, SIN3A, CPSF2 [Compleat; PMID 12453419]
ALL-1 supercomplex: SAP18, SMARCA5, KDM1A, SAP30, MTA2, MBD3, TBP, TAF1, TAF6, SMARCA2, WDR5, RAN, KMT2A, RBBP4, SMARCB1, CHD3, HDAC1, EFTUD2, RBBP5, TAF12, RBBP7, TAF9, SMARCC2, HDAC2, SYMPK, SMARCC1, SIN3A, CPSF2 [CORUM, Compleat; PMID 12453419]
MBD3/NuRD complex: MTA2, MBD3, RBBP4, CHD3, MTA1, HDAC1, CHD4, RBBP7, GATAD2A, GATAD2B, HDAC2, MTA3 [ComplexPortal, SIGNOR; PMID 27098840, 25123934, 14755292, 24920672, 21734722, 16428440, 23340908; PDB:4pbz, PDB:4pby, PDB:4bkx, PDB:5fxy, PDB:4pc0]
Set3p complex: IQANK1, PPP1R12A, HDAC3, PPP1R12B, TBL1X, NCOR1, PPIF, PPIA, HDAC1, ANKS3, NRARP, PPP1R27, RCOR2, KMT2E, ANKRD29, ANKRD44, FANK1, HDAC11, SIRT1, BARD1, TBL1Y, TBL1XR1, PPP1R12C, RCOR3, GLS2, RCOR1, PPIE, INVS, NCOR2 [Compleat; PMID 15643056]
MBD2/NuRD complex: MTA2, RBBP4, CHD3, MTA1, HDAC1, CHD4, RBBP7, GATAD2A, GATAD2B, HDAC2, MTA3, MBD2 [ComplexPortal, SIGNOR; PMID 27098840, 14755292, 21734722, 24920672, 25123934, 16428440, 23340908, 23791785; PDB:4pbz, PDB:4pby, PDB:4bkx, PDB:5fxy, PDB:4pc0]
SIN3A histone deacetylase complex, ES cell-specific variant: OGT, SAP30, ARID4A, RBBP4, HDAC1, RBBP7, ARID4B, BRMS1L, TET1, HDAC2, SIN3A, SAP130, ING2, SUDS3, SAP30L, BRMS1, SINHCAF, ING1 [ComplexPortal; PMID 11238380, 20142042, 33800128, 14755292, 14559996, 24189169]
histone deacetylase complex: SAP18, HDAC3, HR, TBL1X, ZNF217, NCOR1, SAP30, MTA2, TAL1, CBX5, NRIP1, HDAC4, MECOM, HDAC1, CIRSR, HDAC7, HDAC10, PHF21A, HDAC11, HDAC8, TBL1XR1, RERE, MBD2, HDAC6, HDAC9, SATB2, HDAC5, TAF6L [Compleat; PMID 11804585, 9150135, 9651585, 18326024, 9874765, 18625718, 11948178, 19497860, 11568182, 10444591, 12711221, 9674425, 15325272, 11861901]